MNXR149079: 3-oxo-dodecanoyl-[acyl-carrier protein] synthase

Reaction: CO2 (MNXM13) + O-(S-3-oxododecanoylpantetheine-4'-phosphoryl)-L-serine residue (MNXM728598) + a soluble [acyl-carrier protein] (MNXM740695) = H(+) (MNXM1) + O-(S-decanoylpantetheine-4'-phosphoryl)-L-serine residue (MNXM728617) + a malonyl-[acp] (MNXM731939)
Mass and charge balanced.
Compounds:
- CO2 (MNXM13; chebi:16526), CO2, charge 0, SMILES O=C=O
- O-(S-3-oxododecanoylpantetheine-4'-phosphoryl)-L-serine residue (MNXM728598; chebi:78469), C26H45N3O10PS*2, charge -1, SMILES [*]N[C@@H](COP(=O)([O-])OCC(C)(C)[C@@H](O)C(=O)NCCC(=O)NCCSC(=O)CC(=O)CCCCCCCCC)C([*])=O
- a soluble [acyl-carrier protein] (MNXM740695; metacycM:ACP), C14H25N3O8PS*2, charge -1, SMILES [*]N[C@@H](COP(=O)([O-])OCC(C)(C)[C@@H](O)C(=O)NCCC(=O)NCCS)C([*])=O
- H(+) (MNXM1; mnx:PROTON), H, charge 1, SMILES [H+]
- O-(S-decanoylpantetheine-4'-phosphoryl)-L-serine residue (MNXM728617; chebi:78468), C24H43N3O9PS*2, charge -1, SMILES [*]N[C@@H](COP(=O)([O-])OCC(C)(C)[C@@H](O)C(=O)NCCC(=O)NCCSC(=O)CCCCCCCCC)C([*])=O
- a malonyl-[acp] (MNXM731939; metacycM:MALONYL-ACP), C17H26N3O11PS*2, charge -2, SMILES [*]N[C@@H](COP(=O)([O-])OCC(C)(C)[C@@H](O)C(=O)NCCC(=O)NCCSC(=O)CC(=O)[O-])C([*])=O
EC numbers: 2.3.1.179 (beta-ketoacyl-[acyl-carrier-protein] synthase II); 2.3.1.41 (beta-ketoacyl-[acyl-carrier-protein] synthase I)

The same reaction in each source database:
- MetaCyc RXN-9531 (3-oxo-dodecanoyl-[acyl-carrier protein] synthase): a decanoyl-[acp] + a malonyl-[acp] + H+ => a 3-oxododecanoyl-[acp] + CO2 + a soluble [acyl-carrier protein]
